MNXR119110: reaction in the MetaNetX namespace

Reaction: 20-hydroxy-5-O-mycaminosyltylactone (MNXM147750) + 2 an oxidized ferredoxin [iron-sulfur] cluster (MNXM178) + H2O (WATER) = 2 a reduced ferredoxin [iron-sulfur] cluster (MNXM169) + 2 H(+) (MNXM1) + 5-O-beta-D-mycaminosyltylactone (MNXM6932) + O2 (MNXM735438)
Mass and charge balanced.
Compounds:
- 20-hydroxy-5-O-mycaminosyltylactone (MNXM147750; metacycM:CPD-15946), C31H54NO9, charge 1, SMILES CC[C@H]1OC(=O)C[C@@H](O)[C@H](C)[C@@H](O[C@@H]2O[C@H](C)[C@@H](O)[C@H]([NH+](C)C)[C@H]2O)[C@@H](CCO)C[C@@H](C)C(=O)/C=C/C(C)=C/[C@@H]1C
- an oxidized ferredoxin [iron-sulfur] cluster (MNXM178; metacycM:Oxidized-ferredoxins), Fe2S2*8, charge 2, SMILES [*][*][Fe+3]1([*][*])[S-2][Fe+3]([*][*])([*][*])[S-2]1
- H2O (WATER; mnx:WATER), H2O, charge 0, SMILES [H]O[H]
- a reduced ferredoxin [iron-sulfur] cluster (MNXM169; metacycM:Reduced-ferredoxins), Fe2S2*8, charge 1, SMILES [*][*][Fe+2]1([*][*])[S-2][Fe+3]([*][*])([*][*])[S-2]1
- H(+) (MNXM1; mnx:PROTON), H, charge 1, SMILES [H+]
- 5-O-beta-D-mycaminosyltylactone (MNXM6932; chebi:76802), C31H54NO8, charge 1, SMILES CC[C@H]1C[C@@H](C)C(=O)/C=C/C(C)=C/[C@H](C)[C@@H](CC)OC(=O)C[C@@H](O)[C@H](C)[C@H]1O[C@@H]1O[C@H](C)[C@@H](O)[C@H]([NH+](C)C)[C@H]1O
- O2 (MNXM735438; chebi:15379), O2, charge 0, SMILES O=O
EC numbers: 1.14.15

The same reaction in each source database:
- MetaCyc RXN-15062: 5-O-beta-mycaminosyltylactone + dioxygen + 2 a reduced ferredoxin [iron-sulfur] cluster + 2 H+ => 20-hydroxy-5-O-mycaminosyltylactone + H2O + 2 an oxidized ferredoxin [iron-sulfur] cluster
